Reaction: NADH (MNXM10) + H(+) (MNXM1) + 3-fluorobenzoic acid (MNXM6797) + O2 (MNXM735438) = 3-Fluorocyclohexadiene-cis,cis-1,2-diol-1-carboxylate (MNXM6798) + NAD(+) (MNXM8)
Mass and charge balanced.
Compounds:
- NADH (MNXM10; chebi:57945), C21H27N7O14P2, charge -2, SMILES NC(=O)C1=CN([C@@H]2O[C@H](COP(=O)([O-])OP(=O)([O-])OC[C@H]3O[C@@H](N4C=NC5=C4N=CN=C5N)[C@H](O)[C@@H]3O)[C@@H](O)[C@H]2O)C=CC1
- H(+) (MNXM1; mnx:PROTON), H, charge 1, SMILES [H+]
- 3-fluorobenzoic acid (MNXM6797; chebi:20021), C7H5FO2, charge 0, SMILES O=C(O)C1=CC(F)=CC=C1
- O2 (MNXM735438; chebi:15379), O2, charge 0, SMILES O=O
- 3-Fluorocyclohexadiene-cis,cis-1,2-diol-1-carboxylate (MNXM6798; chebi:80520), C7H7FO4, charge 0, SMILES O=C(O)[C@@]1(O)C=CC=C(F)[C@@H]1O
- NAD(+) (MNXM8; chebi:57540), C21H26N7O14P2, charge -1, SMILES NC(=O)C1=CC=C[N+]([C@@H]2O[C@H](COP(=O)([O-])OP(=O)([O-])OC[C@H]3O[C@@H](N4C=NC5=C4N=CN=C5N)[C@H](O)[C@@H]3O)[C@@H](O)[C@H]2O)=C1

The same reaction in each source database:
- KEGG: 3-Fluorobenzoate + NADH + Oxygen + H+ <=> 3-Fluorocyclohexadiene-cis,cis-1,2-diol-1-carboxylate + NAD+
- ModelSEED: NADH + O2 + H+ + 3-Fluorobenzoate = NAD + 3-Fluorocyclohexadiene-cis,cis-1,2-diol-1-carboxylate

Names: 3-fluorobenzoate,NADH:oxygen oxidoreductase (1,2-hydroxylating); R08108; benzoate 1,2-dioxygenase
EC numbers: 1.14.12.10 (benzoate 1,2-dioxygenase)
Source identifiers: KEGG R08108, ModelSEED rxn07896
MetaNetX MNXR111687
